Pathway figure: Model depicting how BFJD induces M1 polarization of macrophages via the CD40-ROS-NFKB signaling pathway to combat persistent MRSA infection
Paper: Bufei Jiedu Formula enhances CD40 activation and macrophage polarization to eliminate intracellular MRSA persisters. Shaoyan Zhang, et al. Front Immunol. 2025;16(NA). PMC12310625, F6
Candidate Homo sapiens genes, from OCR of the figure and alias matching: CCR2, CD40, TNF
Candidate Mus musculus genes, from OCR of the figure and alias matching: Ccr2, Cd40, Il1, Tnf

Caption: Model depicting how BFJD induces M1 polarization of macrophages via the CD40-ROS-NF-κB signaling pathway to combat persistent MRSA infection. Persistent MRSA infection employs immune evasion strategies by suppressing the expression of inflammatory genes in macrophages. BFJD stimulates the CD40-ROS-NF-κB signaling pathway, resulting in the production of ROS, IL-1β, IL-6, and TNF-α, thereby rekindling the macrophages’ antibacterial immune responses against persister cells. Through additional screening, we also identified two bioactive compounds, atractylenolide II and formononetin, which can activate the CD40 signaling pathway and similarly enhance the macrophages’ clearance of intracellular MRSA
